MNXR146264: Very-Long-Chain Enoyl Coenzyme A Reductase

Reaction: H(+) + NADPH + (2E)-docosenoyl-CoA = NADP(+) + docosanoyl-CoA
Mass and charge balanced.
Compounds:
- H(+) (MNXM1; mnx:PROTON), H, charge 1, SMILES [H+]
- NADPH (MNXM738702; chebi:57783), C21H26N7O17P3, charge -4, SMILES NC(=O)C1=CN([C@@H]2O[C@H](COP(=O)([O-])OP(=O)([O-])OC[C@H]3O[C@@H](N4C=NC5=C4N=CN=C5N)[C@H](OP(=O)([O-])[O-])[C@@H]3O)[C@@H](O)[C@H]2O)C=CC1
- (2E)-docosenoyl-CoA (MNXM741760; chebi:74692), C43H72N7O17P3S, charge -4, SMILES CCCCCCCCCCCCCCCCCCC/C=C/C(=O)SCCNC(=O)CCNC(=O)[C@H](O)C(C)(C)COP(=O)([O-])OP(=O)([O-])OC[C@H]1O[C@@H](N2C=NC3=C2N=CN=C3N)[C@H](O)[C@@H]1OP(=O)([O-])[O-]
- NADP(+) (MNXM5; chebi:58349), C21H25N7O17P3, charge -3, SMILES NC(=O)C1=CC=C[N+]([C@@H]2O[C@H](COP(=O)([O-])OP(=O)([O-])OC[C@H]3O[C@@H](N4C=NC5=C4N=CN=C5N)[C@H](OP(=O)([O-])[O-])[C@@H]3O)[C@@H](O)[C@H]2O)=C1
- docosanoyl-CoA (MNXM726559; chebi:65059), C43H74N7O17P3S, charge -4, SMILES CCCCCCCCCCCCCCCCCCCCCC(=O)SCCNC(=O)CCNC(=O)[C@H](O)C(C)(C)COP(=O)([O-])OP(=O)([O-])OC[C@H]1O[C@@H](N2C=NC3=C2N=CN=C3N)[C@H](O)[C@@H]1OP(=O)([O-])[O-]
EC numbers: 1.3.1.-; 1.3.1.93 (very-long-chain enoyl-CoA reductase)

The same reaction in each source database:
- BiGG HMR_2210 (Very-Long-Chain Enoyl Coenzyme A Reductase): Nicotinamide adenine dinucleotide phosphate + Docosanoyl Coenzyme A = H+ + Nicotinamide adenine dinucleotide phosphate - reduced + Trans-docos-2-enoyl-CoA
- BiGG RE0572N (RE0572): Nicotinamide adenine dinucleotide phosphate + Docosanoyl Coenzyme A = H+ + Nicotinamide adenine dinucleotide phosphate - reduced + Trans-docos-2-enoyl-CoA
- MetaCyc RXN-13307: docosanoyl-CoA + NADP+ <= trans-docos-2-enoyl-CoA + NADPH + H+
- Rhea 39191: (2E)-docosenoyl-CoA + NADPH + H(+) = docosanoyl-CoA + NADP(+)
- ModelSEED rxn19044 (trans-docosan-2-enoyl-CoA reductase; RXN-13307.c): NADP + Behenoyl-CoA = NADPH + H+ + (2E)-docosenoyl-CoA
- ModelSEED rxn23568 (trans-docosan-2-enoyl-CoA reductase; RXN-13307.r): NADP + Behenoyl-CoA = NADPH + H+ + (2E)-docosenoyl-CoA
- VMH HMR_2210: h + Nicotinamide adenine dinucleotide phosphate - reduced + trans-docos-2-enoyl-CoA => Nicotinamide adenine dinucleotide phosphate + docosanoylcoa
- VMH RE0572N: h + Nicotinamide adenine dinucleotide phosphate - reduced + trans-docos-2-enoyl-CoA => Nicotinamide adenine dinucleotide phosphate + docosanoylcoa
